# NR1D1
Organism: Homo sapiens
Identifier: P20393
Protein name: Nuclear receptor subfamily 1 group D member 1

Regulation collected from pathway and interaction resources:
NR2E3 (Photoreceptor-specific nuclear receptor) activates NR1D1 [HINT, HPRD, SIGNOR, SignaLink3; PMID 15190009, 25703721, 23331499]
BMAL1 (Basic helix-loop-helix ARNT-like protein 1) activates NR1D1 [LMPID, Wang; PMID 25260595]
C1D (Nuclear nucleic acid-binding protein C1D) activates NR1D1 [SIGNOR; PMID 9405624]
GSK3B (Glycogen synthase kinase-3 beta) activates NR1D1 [PhosphoSite, SIGNOR, iPTMnet; PMID 16484495]
PER2 (Period circadian protein homolog 2) activates NR1D1 [SPIKE; PMID 20159955]
RORA (Nuclear receptor ROR-alpha) inhibits NR1D1 [SIGNOR; PMID 20817722]
Signalling regulators without a cited paper, each activates NR1D1: CLOCK, NPAS2 [Wang]
NR1D1 (Nuclear receptor subfamily 1 group D member 1) represses transcription of NR1D1 [ExTRI, FANTOM4, NTNU.Curated, DoRothEA confidence D; PMID 17496157, 19341811, 8622974]
NR1D2 (Nuclear receptor subfamily 1 group D member 2) represses transcription of NR1D1 [ExTRI, NTNU.Curated; PMID 19682428, 9482666]
PPARG (Peroxisome proliferator-activated receptor gamma) induces transcription of NR1D1 [ExTRI, NTNU.Curated, RegNetwork, SIGNOR, TFactS, TRED, DoRothEA confidence A; PMID 12821652, 15733732]
RORA (Nuclear receptor ROR-alpha) induces transcription of NR1D1 [DoRothEA-A, ExTRI, HTRI, HTRIdb, NTNU.Curated, TRRUST, DoRothEA confidence A; PMID 12377782, 22024429]
BMAL1 (Basic helix-loop-helix ARNT-like protein 1) induces transcription of NR1D1 [ExTRI, KEGG, TFe, DoRothEA confidence A; PMID 19341811]
CLOCK (Circadian locomoter output cycles protein kaput) induces transcription of NR1D1 [ExTRI, NTNU.Curated; PMID 19341811]
ESRRA (Steroid hormone receptor ERR1) induces transcription of NR1D1 [ExTRI, NTNU.Curated; PMID 12377782]
FOXP3 (Forkhead box protein P3) regulates transcription of NR1D1 [HTRIdb; PMID 20554955]
MYC (Myc proto-oncogene protein) induces transcription of NR1D1 [DoRothEA-A, ENCODE-proximal, HTRI, HTRIdb, RegNetwork, TRED, DoRothEA confidence A; PMID 12695333]
PPARA (Peroxisome proliferator-activated receptor alpha) induces transcription of NR1D1 [ExTRI, NTNU.Curated; PMID 10076997]
PPARGC1A (Peroxisome proliferator-activated receptor gamma coactivator 1-alpha) induces transcription of NR1D1 [SIGNOR; PMID 17476214]
Phosphorylation at Ser55 by GSK3B [PhosphoSite, SIGNOR; PMID 16484495]
Phosphorylation at Ser59 by GSK3B [PhosphoSite, SIGNOR; PMID 16484495]
Binding partners, no direction known: NCOR1 [DIP, HINT, HPRD, IntAct, LMPID, SPIKE; PMID 20581824, 36414641, 8948627, 9482666, 15604093, 16713569]; NCOR2 [HINT, HPRD; PMID 16219912, 15604093]; NR1D1 [HINT, HPRD; PMID 11669620, 9660968]; NR1D2 [HINT, HPRD; PMID 33961781, 15604093]

Intercellular roles and location: intracellular, receptor
SIGNOR pathways: Circadian clock
SignaLink pathways: Nuclear hormone receptor